MNXR203253: reaction in the MetaNetX namespace

Reaction: CO2 (MNXM13) + isostrychnine (MNXM527545) + H2O (WATER) = Prestrychnine (MNXM1556253) + H(+) (MNXM1)
Mass and charge balanced.
Compounds:
- CO2 (MNXM13; chebi:16526), CO2, charge 0, SMILES O=C=O
- isostrychnine (MNXM527545; chebi:231753), C21H23N2O2, charge 1, SMILES O=C1CC=C2[C@H]3C[C@@H]4[NH+](CC[C@@]45C4=C(C=CC=C4)N1[C@@H]25)C/C3=C/CO
- H2O (WATER; mnx:WATER), H2O, charge 0, SMILES [H]O[H]
- Prestrychnine (MNXM1556253; keggC:C22927), C22H24N2O5, charge 0, SMILES O=C(O)CC(=O)N1C2=CC=CC=C2[C@@]23CCN4CC5=CCO[C@@H](O)[C@@H]([C@H]12)[C@H]5C[C@H]43
- H(+) (MNXM1; mnx:PROTON), H, charge 1, SMILES [H+]

The same reaction in each source database:
- KEGG R13337: Prestrychnine <=> Isostrychnine + CO2 + H2O
- Rhea 80927: prestrychnine + H(+) = isostrychnine + CO2 + H2O
